A biosynthetic gene cluster
Organism: Saccharothrix algeriensis (NCBI taxon 173560)
Biosynthetic class: NRPS, Type I
Locus: KM114209.1
Annotation: completeness unknown, quality questionable.

Genes, in cluster order
AJI44167.1 (1685 aa, + strand): long-chain-fatty-acid-CoA ligase. predicted role: biosynthetic; domain order AMP-binding - PCP - Epimerization - Condensation_DCL
AJI44168.1 (461 aa, + strand): hypothetical protein. predicted role: transport
AJI44169.1 (342 aa, + strand): 2-keto-3-deoxy-D-arabino-heptulosonate-7
AJI44170.1 (516 aa, + strand): hypothetical protein. predicted role: biosynthetic, additional
AJI44171.1 (406 aa, - strand): cytochrome P450 hydroxylase. predicted role: biosynthetic, additional; domains p450
AJI44172.1 (390 aa, - strand): ferredoxin reductase. predicted role: biosynthetic, additional; domains Pyr_redox_2
AJI44173.1 (68 aa, - strand): ferredoxin. predicted role: other
AJI44191.1 (221 aa, - strand): hypothetical protein. predicted role: regulatory
dtpR2 (AJI44174.1; 321 aa, + strand): streptomycin biosynthesis operon regulator
dtpA (AJI44175.1; 193 aa, - strand): phosphopantothenoylcysteine decarboxylase. predicted role: biosynthetic, additional; domains Flavoprotein
dtpB (AJI44176.1; 1044 aa, + strand): nonribosomal peptide synthetase. predicted role: biosynthetic; domain order Heterocyclization - AMP-binding - PCP
dtpC (AJI44177.1; 516 aa, + strand): glucose-methanol-choline oxidoreductase
AJI44178.1 (248 aa, + strand): hypothetical protein. predicted role: biosynthetic, additional; domain order Thioesterase
AJI44179.1 (380 aa, + strand): hypothetical protein. predicted role: biosynthetic, additional; domains Acyl-CoA_dh_N, Acyl-CoA_dh_M, Acyl-CoA_dh_1
dtpF (AJI44180.1; 147 aa, + strand): globin
dtpG (AJI44181.1; 471 aa, - strand): hypothetical protein. predicted role: biosynthetic, additional; domains DAO
dtpH (AJI44182.1; 195 aa, - strand): putative regulatory protein. predicted role: other
dtpI (AJI44183.1; 316 aa, + strand): thioredoxin reductase. predicted role: biosynthetic, additional; domains Pyr_redox_2
dtpJ (AJI44184.1; 531 aa, - strand): drug resistance transporter EmrB/QacA. predicted role: transport
dtpK (AJI44185.1; 253 aa, + strand): hypothetical protein
dtpL (AJI44186.1; 825 aa, + strand): hypothetical protein
AJI44187.1 (486 aa, + strand): hypothetical protein
dtpN (AJI44188.1; 274 aa, + strand): hypothetical protein. predicted role: biosynthetic, additional; domain order PKS_KR
AJI44189.1 (529 aa, + strand): hypothetical protein. predicted role: biosynthetic, additional; domain order PKS_AT - PP-binding
dtpP (AJI44190.1; 1326 aa, - strand): hypothetical protein

References: PMID 25353334

This cluster makes thiolutin (MIBiG BGC0001193).

Compounds
thiolutin: C8H8N2O2S2, 228.0027 Da; SMILES CN1C(=O)C(NC(C)=O)=C2SSC=C12; bioactivity: antibacterial, antifungal; database ids npatlas:NPA05113, pubchem:6870